Ligand: LYZ
Organism: Homo sapiens
Protein name: Lysozyme C

Receptors in cell-cell communication lists:
1. ITGAL (Integrin alpha-L): listed by CellTalkDB, LRdb, NicheNet v2, OmniPath ligrecextra, Ramilowski 2015, iTALK; putative; PMID 32196115